Pathway figure: The androgen receptor in the pathogenesis of obesity and its utility as a target for obesity treatments
Paper: The role of the androgen receptor in the pathogenesis of obesity and its utility as a target for obesity treatments. Varun S. Venkatesh, et al. Obes Rev. 2022 Jun;23(6):e13429. PMC9286619, F1
Candidate Homo sapiens genes, from OCR of the figure and alias matching: EGFR, AR, SRC, CAT

Caption: Summary of putative testosterone signaling mechanisms. DNA‐binding dependent signaling (1) occurs via diffusion of testosterone (T) across the cell membrane where it binds directly to the androgen receptor (AR) or is converted by 5α reductase to dihydrotestosterone (DHT), which also binds to the AR. The androgen/AR complex translocates to the nucleus where it binds to androgen response elements to activate or repress the transcription of target genes. T can also be converted to estradiol (E2) by the enzyme aromatase and mediate its actions following binding to estrogen receptors (ER). Examples of non‐DNA binding‐dependent AR signaling pathways are depicted: (2) testosterone activation of ionotropic receptors such as transient receptor potential melastatin 8 (TRPM8) to enable influx of calcium or sodium, , ; (3) testosterone can bind membrane‐bound g protein coupled receptors (GPCR) to activate several canonical GPCR signaling pathways including phospholipase C‐mediated signaling, which regulates calcium levels, ; (4) testosterone activation of membrane‐associated AR which binds to Src and activates the mitogen associated protein (MAP) kinase pathway via transactivation of the epidermal growth factor receptor (EGFR); and (5) via non‐EGFR signaling
